Organism: Homo sapiens
Source: HPA subcellular, main location

Members (2):
1. AHCTF1, SIPA1L2

Category: Nuclear bodies;Nuclear membrane;Nucleoplasm